EC 2.8.2.2: alcohol sulfotransferase (BRENDA) (part 6 of 6)

Protein in Macaca fascicularis: A0A2K5UIK9, A0A2K5VZW5, SULT1C4 (A0A2K5X3B6), SULT2A1 (P52842), SULT1E1 (Q2XV97) [Uno 2019]
Natural substrates and products in Macaca fascicularis: 3'-phosphoadenylyl sulfate + 1-naphthol -> adenosine 3',5'-bisphosphate + 1-naphthyl sulfate [Uno 2019]; 3'-phosphoadenylyl sulfate + dehydroepiandrosterone -> adenosine 3',5'-bisphosphate + dehydroepiandrosterone 3-sulfate [Uno 2019]; 3'-phosphoadenylyl sulfate + dopamine -> adenosine 3',5'-bisphosphate + dopamine sulfate [Uno 2019]
Substrates and products in Macaca fascicularis: 3'-phosphoadenylyl sulfate + 1-naphthol -> adenosine 3',5'-bisphosphate + 1-naphthyl sulfate (best substrate) [Uno 2019]; 3'-phosphoadenylyl sulfate + 1-naphthol -> adenosine 3',5'-bisphosphate + 1-naphthyl sulfate (high activity) [Uno 2019]; 3'-phosphoadenylyl sulfate + 17beta-estradiol -> adenosine 3',5'-bisphosphate + 17beta-estradiol sulfate [Uno 2019]; 3'-phosphoadenylyl sulfate + 17beta-estradiol -> adenosine 3',5'-bisphosphate + 17beta-estradiol sulfate (best substrate) [Uno 2019]; 3'-phosphoadenylyl sulfate + 4-nitrophenol -> adenosine 3',5'-bisphosphate + 4-nitrophenyl sulfate [Uno 2019]; 3'-phosphoadenylyl sulfate + 4-nitrophenol -> adenosine 3',5'-bisphosphate + 4-nitrophenyl sulfate (best substrate) [Uno 2019]; 3'-phosphoadenylyl sulfate + dehydroepiandrosterone -> adenosine 3',5'-bisphosphate + dehydroepiandrosterone 3-sulfate (best substrate) [Uno 2019]
Function in Macaca fascicularis: evolution (gene structure and genomic organization of each cynomolgus SULTs are similar to those of the human orthologues. SULT1A3 and SULT1A4 have arisen from the single gene by gene duplication and encode the same protein. Tissue distribution and sbstrate specificities of SULTS from humans and Cynomolgus macaques, overview) [Uno 2019]; evolution (gene structure and genomic organization of each cynomolgus SULTs are similar to those of the human orthologues. SULT1B1 and SULT1E1 form a gene cluster) [Uno 2019]; evolution (gene structure and genomic organization of each cynomolgus SULTs are similar to those of the human orthologues. SULT1B1 and SULT1E1 formed a gene cluster. Tissue distribution and sbstrate specificities of SULTS from humans and Cynomolgus macaques, overview) [Uno 2019]; evolution (gene structure and genomic organization of each cynomolgus SULTs are similar to those of the human orthologues. SULT1C2v1, SULT1C2v2, and SULT1C4 form a gene cluster with a SULT1C3-like gene. Tissue distribution and sbstrate specificities of SULTS from humans and Cynomolgus macaques, overview) [Uno 2019]; evolution (gene structure and genomic organization of each cynomolgus SULTs are similar to those of the human orthologues. The cynomolgus SULT1C2v2 is highly homologous to human SULT1C2P1 (pseudogene). Tissue distribution and sbstrate specificities of SULTS from humans and Cynomolgus macaques, overview) [Uno 2019]; evolution (gene structure and genomic organization of each cynomolgus SULTs are similar to those of the human orthologues. Tissue distribution and sbstrate specificities of SULTS from humans and Cynomolgus macaques, overview) [Uno 2019]
Localisation in Macaca fascicularis: cytosol [Uno 2019]
Source tissue in Macaca fascicularis: adrenal gland [Uno 2019]; brain [Uno 2019]; brain (very low level) [Uno 2019]; heart [Uno 2019]; heart (low level) [Uno 2019]; jejunum (predominantly) [Uno 2019]; jejunum (very low level) [Uno 2019]; jejunum (high level) [Uno 2019]; jejunum (moderate level) [Uno 2019]; kidney [Uno 2019]; kidney (predominantly) [Uno 2019]; kidney (high level) [Uno 2019]; liver [Uno 2019]; liver (predominantly) [Uno 2019]; liver (predominately) [Uno 2019]; lung [Uno 2019]; quantitative real-time RT-PCR enzyme expression analysis in female and male tissue samples, tissue distribution and expression pattern, overview [Uno 2019]; quantitative real-time RT-PCR enzyme expression analysis in female and male tissue samples, tissue distribution and expression pattern, overview. SULT1A3 is expressed in all the tissues, but most predominantly in jejunum, followed by liver [Uno 2019]; ovary [Uno 2019]; small intestine [Uno 2019]; testis [Uno 2019]; testis (low level) [Uno 2019]; testis (moderate to low level) [Uno 2019]; uterus [Uno 2019]
Temperature optimum in Macaca fascicularis: 37 °C (assay at) [Uno 2019]
Cloning in Macaca fascicularis: gene SULT1A1, DNA and amino acid sequence determination and analysis, sequence comparisons and phylogenetic analysis, gene structure and genomic organization of each cynomolgus SULTs, SULT1A1 and SULT1A3 form a gene cluster with SULT1A1-like and SULT1A-like genes on chromosome 20, recombinant expression in Escherichia coli cytosol, quantitative real-time RT-PCR enzyme expression analysis [Uno 2019]; gene SULT1A1, DNA and amino acid sequence determination and analysis, sequence comparisons and phylogenetic analysis, gene structure and genomic organization of each cynomolgus SULTs, SULT1B1 and SULT1E1 form a gene cluster, recombinant expression in Escherichia coli cytosol, quantitative real-time RT-PCR enzyme expression analysis [Uno 2019]; gene SULT1A1, DNA and amino acid sequence determination and analysis, sequence comparisons and phylogenetic analysis, gene structure and genomic organization of each cynomolgus SULTs, SULT1B1 and SULT1E1 formed a gene cluster, recombinant expression in Escherichia coli cytosol, quantitative real-time RT-PCR enzyme expression analysis [Uno 2019]; gene SULT1A1, DNA and amino acid sequence determination and analysis, sequence comparisons and phylogenetic analysis, gene structure and genomic organization of each cynomolgus SULTs, SULT1C2v1, SULT1C2v2, and SULT1C4 form a gene cluster with a SULT1C3-like gene, recombinant expression in Escherichia coli cytosol, quantitative real-time RT-PCR enzyme expression analysis [Uno 2019]; gene SULT1A1, DNA and amino acid sequence determination and analysis, sequence comparisons and phylogenetic analysis, gene structure and genomic organization of each cynomolgus SULTs, SULT2A1 is located on chromosome 19 where also a SULT2B1-like gene is located, recombinant expression in Escherichia coli cytosol, quantitative real-time RT-PCR enzyme expression analysis [Uno 2019]
Names used in Macaca fascicularis: cytosolic sulfotransferase [Uno 2019]; cf. EC 2.8.2.4 [Uno 2019]; SULT1A3 [Uno 2019]; SULT1B1 [Uno 2019]; SULT1C2 [Uno 2019]; SULT1C2v1 [Uno 2019]; SULT1C2v2 [Uno 2019]; SULT1C4 [Uno 2019]; SULT2A1 [Uno 2019]

Protein in Lithobates catesbeianus: studied in [Rahman 2010]
Natural substrates and products in Lithobates catesbeianus: 3'-phosphoadenylyl sulfate + 3,3',5'-triiodothyronine -> adenosine 3',5'-bisphosphate + ? (best substrate) [Rahman 2010]; 3'-phosphoadenylyl sulfate + 3,3',5,5'-tetraiodothyroacetic acid -> adenosine 3',5'-bisphosphate + ? [Rahman 2010]; 3'-phosphoadenylyl sulfate + 3,3',5-triiodothyroacetic acid -> adenosine 3',5'-bisphosphate + ? [Rahman 2010]; 3'-phosphoadenylyl sulfate + 3,3',5-triiodothyronine -> adenosine 3',5'-bisphosphate + ? [Rahman 2010]; 3'-phosphoadenylyl sulfate + 3,5-diiodothyronine -> adenosine 3',5'-bisphosphate + ? [Rahman 2010]; 3'-phosphoadenylyl sulfate + 3-iodothyronine -> adenosine 3',5'-bisphosphate + ? [Rahman 2010]
Inhibitors (-) in Lithobates catesbeianus: 2,6-dibromophenol [Rahman 2010]; 2,6-Dichloro-4-nitrophenol [Rahman 2010]; 2,6-dichlorophenol [Rahman 2010]; ioxynil [Rahman 2010]; nonylphenol and bisphenol A (non-halogenated phenol and phenolic compounds) have little effect on T3 sulfation (inhibition at 0.001 mM = 4% and 9%, respectively) [Rahman 2010]; pentabromophenol [Rahman 2010]; Pentachlorophenol (most potent competitor) [Rahman 2010]; tetrabromobisphenol A (52% inhibition at 0.001 mM) [Rahman 2010]; tetrachlorobisphenol A (45% inhibition at 0.001 mM) [Rahman 2010]; tribromophenol [Rahman 2010]; trichlorophenol [Rahman 2010]; triiodophenol [Rahman 2010]
IC50 in Lithobates catesbeianus: 0.00015 mM for Pentachlorophenol (in 0.1 M sodium phosphate, pH 7.2, and 2 mM EDTA for 30 min at 16°C) [Rahman 2010]; 0.00016 mM for pentabromophenol (in 0.1 M sodium phosphate, pH 7.2, and 2 mM EDTA for 30 min at 16°C) [Rahman 2010]; 0.00021 mM for triiodophenol (in 0.1 M sodium phosphate, pH 7.2, and 2 mM EDTA for 30 min at 16°C) [Rahman 2010]; 0.00036 mM for 2,6-dichlorophenol (in 0.1 M sodium phosphate, pH 7.2, and 2 mM EDTA for 30 min at 16°C) [Rahman 2010]; 0.00037 mM for trichlorophenol (in 0.1 M sodium phosphate, pH 7.2, and 2 mM EDTA for 30 min at 16°C) [Rahman 2010]; 0.00049 mM for 2,6-Dichloro-4-nitrophenol (in 0.1 M sodium phosphate, pH 7.2, and 2 mM EDTA for 30 min at 16°C) [Rahman 2010]; 0.00055 mM for 2,6-dibromophenol (in 0.1 M sodium phosphate, pH 7.2, and 2 mM EDTA for 30 min at 16°C) [Rahman 2010]; 0.0008 mM for tribromophenol (in 0.1 M sodium phosphate, pH 7.2, and 2 mM EDTA for 30 min at 16°C) [Rahman 2010]; 0.00097 mM for ioxynil (in 0.1 M sodium phosphate, pH 7.2, and 2 mM EDTA for 30 min at 16°C) [Rahman 2010]; 0.00097 mM for tetrabromobisphenol A (in 0.1 M sodium phosphate, pH 7.2, and 2 mM EDTA for 30 min at 16°C) [Rahman 2010]
KM in Lithobates catesbeianus: 0.00022 mM for 3,3',5-triiodothyronine (in 0.1 M sodium phosphate, pH 7.2, and 2 mM EDTA for 30 min at 16°C) [Rahman 2010]; 0.00109 mM for 3'-phosphoadenylyl sulfate (in 0.1 M sodium phosphate, pH 7.2, and 2 mM EDTA for 30 min at 16°C) [Rahman 2010]; 0.00477 mM for 3,3',5-Triiodothyroacetic acid (in 0.1 M sodium phosphate, pH 7.2, and 2 mM EDTA for 30 min at 16°C) [Rahman 2010]
Expression in Lithobates catesbeianus: up-regulated (iodothyronine sulfating activity in the liver cytosol is increased in tadpoles at premetamorphic (stages IX-X) and metamorphic climax (stage XX) stages, and in adult frogs) [Rahman 2010]
Localisation in Lithobates catesbeianus: cytosol [Rahman 2010]
Source tissue in Lithobates catesbeianus: liver [Rahman 2010]
Names used in Lithobates catesbeianus: iodothyronine sulfotransferase [Rahman 2010]; SULT [Rahman 2010]; thyroid hormone sulfotransferase [Rahman 2010]

Protein in Sus scrofa: studied in [Chen 2005]; SULT2B1 (I3LRP8), SULT2A1 (Q3S3F7) [Zimmer 2018]
Natural substrates and products in Sus scrofa: 3'-phosphoadenylyl sulfate + cholesterol -> adenosine 3',5'-bisphosphate + cholesterol 3-sulfate [Zimmer 2018]; 3'-phosphoadenylyl sulfate + dehydroepiandrosterone -> adenosine 3',5'-bisphosphate + dehydroepiandrosterone 3-sulfate [Zimmer 2018]; 3'-phosphoadenylyl sulfate + pregnenolone -> adenosine 3',5'-bisphosphate + pregnenolone 3-sulfate [Zimmer 2018]; for human SULT2B1, pregnenolone (P5, isoform 2B1a) and cholesterol (isoform 2B1b) are regarded as preferential steroidal substrates [Zimmer 2018]; SULT2A1 exhibits a broad substrate spectrum. In addition to its prototypical substrate dehydroepiandrosterone (DHEA) and other 3beta-hydroxysteroids, it is also capable of sulfonating 3alpha-hydroxysteroids, estrogens and xenobiotics [Zimmer 2018]
Substrates and products in Sus scrofa: 3'-phosphoadenylylsulfate + dehydroepiandrosterone -> adenosine 3',5'-bisphosphate + ? [Chen 2005]
Specific activity in Sus scrofa: continuous fluorimetric assay for alcohol sulfotransferase whose sensitivity is comparable to that of the end-point radioactive assay. Assay procedure can be adapted for high-throughput assay using a microplate reader [Chen 2005]
Function in Sus scrofa: physiological function (enzyme SULT2A1 is the prevailing enzyme for the sulfonation of hydroxysteroids in the testis. In humans, SULTs 2A1 and 2B1 have been identified as the relevant sulfotransferases for neutral hydroxysteroids) [Zimmer 2018]; physiological function (enzyme SULT2B1 may catalyze the formation of sterol sulfates in the epididymis. In humans, SULTs 2A1 and 2B1 have been identified as the relevant sulfotransferases for neutral hydroxysteroids) [Zimmer 2018]
Localisation in Sus scrofa: cytosol [Zimmer 2018]; different from the ileum epithelium where staining is exclusively cytosolic, in the epididymal duct epithelium in addition to cytoplasmic staining in part also nuclear signals are observed. But nuclear staining in the testis and epididymis is considered as an artifact [Zimmer 2018]
Source tissue in Sus scrofa: liver [Chen 2005, Zimmer 2018]; epididymis (SULT2A1 expression is virtually confined to the body in the epididymis. The enzyme is secreted into the ductal lumen via an apocrine mechanism. In addition to the ductal epithelium, immunostaining is observed in spherical particles situated in the ductal lumen and in vascular endothelial cells of the epididymal connective tissue) [Zimmer 2018]; epididymis (SULT2B1 expression is increased significantly along the epididymis, coexpression with HSD3B1. The enzyme is secreted into the ductal lumen via an apocrine mechanism. Immunolocalization study of SULT2B1. SULT2B1-mRNA expression is highest in the distal part of the epididymal tail in muscular cells) [Zimmer 2018]; epithelium [Zimmer 2018]; ileum [Zimmer 2018]; Leydig cell [Zimmer 2018]; SULT2B1 expression is absent or low in the testis. Tissue samples were collected from a total number of ten postpubertal crossbreed boars (nine German Landrace × Pietrain, one Large White) aged between 10 and 16 months. When measuring P5-ST activities in cytosols, conversion rates of the substrate is only marginal in testis, epididymal head and the initial segment of the epididymal body. They increased in the subsequent segments of the epididymal body and are maximal in the epididymal tail. When measuring the sulfonation of pregnenolone (P5) in homogenates prepared from the testis and selected segments (EH1, ET1) of the epididymis, as in cytosols sulfonation activities are high in epididymal tail and only marginal in epididymal head [Zimmer 2018]; tissue samples were collected from a total number of ten postpubertal crossbreed boars (nine German Landrace x Pietrain, one Large White) aged between 10 and 16 months. Immunolocalization study of SULT2A1. In epididymal samples, DHEA-ST activities are low in the head and in the proximal part of the body. In the distal body and tail, activities are in a similar range as observed in testicular samples, again with a considerable variability between individual animals and also between different segments of the organ [Zimmer 2018]; testis [Zimmer 2018]
Subunits in Sus scrofa: x * 34000, SDS-PAGE [Zimmer 2018]
pH optimum in Sus scrofa: 7 (assay at) [Zimmer 2018]
Temperature optimum in Sus scrofa: 37 °C (assay at) [Zimmer 2018]
Cloning in Sus scrofa: gene SULT2A1, quantitative real-time RT-PCR enzyme expression analysis [Zimmer 2018]; gene SULT2B1, quantitative real-time RT-PCR enzyme expression analysis [Zimmer 2018]
Purification in Sus scrofa: native enzyme from epididymis and testis cytosol by ultracentrifugation and ultrafiltration [Zimmer 2018]
Names used in Sus scrofa: alcohol sulfotransferase [Chen 2005]; AST [Chen 2005]; DHEA-ST [Zimmer 2018]; hydroxysteroid sulfotransferase [Zimmer 2018]; P5-ST [Zimmer 2018]; SULT2A1 [Zimmer 2018]; SULT2B1 [Zimmer 2018]

Protein in Cavia porcellus: guinea pig [Driscoll 1993, Strott 1996]
Natural substrates and products in Cavia porcellus: 3'-phosphoadenylylsulfate + dehydroepiandrosterone <=> adenosine 3',5'-bisphosphate + dehydroepiandrosterone 3-sulfate [Driscoll 1993, Strott 1996]
Substrates and products in Cavia porcellus: 3'-phosphoadenylylsulfate + 17-hydroxypregnenolone <=> adenosine 3',5'-bisphosphate + (3beta)-17-hydroxy-20-oxopregn-5-en-3-yl sulfate (3beta,17alpha-dihydroxypregn-4-en-3,20-dione, isoenzyme 3beta-HST) [Driscoll 1993]; 3'-phosphoadenylylsulfate + allo-pregnanolone <=> adenosine 3',5'-bisphosphate + allo-pregnanolone sulfate (isoenzyme 3alpha-HST) [Driscoll 1993]; 3'-phosphoadenylylsulfate + androsterone <=> adenosine 3',5'-bisphosphate + 5alpha-androstan-17-one 3-sulfate (3alpha-hydroxy-5alpha-androstan-17-one) [Driscoll 1993]; 3'-phosphoadenylylsulfate + androsterone <=> adenosine 3',5'-bisphosphate + 5alpha-androstan-17-one 3-sulfate (isozyme 3alpha-HST) [Driscoll 1993]; 3'-phosphoadenylylsulfate + beta-estradiol <=> adenosine 3',5'-bisphosphate + beta-estradiol 3-O-sulfate [Driscoll 1993]; 3'-phosphoadenylylsulfate + dehydroepiandrosterone <=> adenosine 3',5'-bisphosphate + dehydroepiandrosterone 3-sulfate (isoenzyme 3beta-HST) [Driscoll 1993]; 3'-phosphoadenylylsulfate + pregnenolone <=> adenosine 3',5'-bisphosphate + 5-pregnen-20-one 3-sulfate (isoenzyme 3beta-HST) [Driscoll 1993]; 2 isoenzymes of 3-hydroxysteroid sulfotransferase [Driscoll 1993]
KM in Cavia porcellus: 0.000083 mM for allopregnanolone (pH 7.7, 37°C) [Driscoll 1993]; 0.000175 mM for androsterone (pH 7.7, 37°C) [Driscoll 1993]; 0.000257 mM for pregnenolone (pH 7.7, 37°C) [Driscoll 1993]; 0.000897 mM for 17-hydroxypregnenolone (pH 7.7, 37°C) [Driscoll 1993]; 0.001157 mM for dehydroepiandrosterone (pH 7.7, 37°C) [Driscoll 1993]
Localisation in Cavia porcellus: cytosol [Driscoll 1993]
Source tissue in Cavia porcellus: adrenal gland [Driscoll 1993, Strott 1996]
Molecular weight in Cavia porcellus: 32000 Da (isoenzyme 3alpha-HAST, SDS-PAGE) [Driscoll 1993]; 33000 Da (isoenzyme 3beta-HAST, SDS-PAGE) [Driscoll 1993]; 135000 Da (gel filtration) [Driscoll 1993]
pH optimum in Cavia porcellus: 6.5 [Driscoll 1993]
Purification in Cavia porcellus: partial [Driscoll 1993]

Protein in Petromyzon marinus: studied in [Venkatachalam 2004]
Substrates and products in Petromyzon marinus: 3'-phosphoadenylylsulfate + 3-keto-5alpha-petromyzonol -> adenosine 3',5'-bisphosphate + 7alpha,12alpha,24-trihydroxy-5alpha-cholan-3-one 24 sulfate [Venkatachalam 2004]; 3'-phosphoadenylylsulfate + 5alpha-petromyzonol -> adenosine 3',5'-bisphosphate + ? (formation of 24-sulfate) [Venkatachalam 2004]
KM in Petromyzon marinus: 0.0025 mM for 3'-phosphoadenylylsulfate [Venkatachalam 2004]; 0.008 mM for 5alpha-petromyzonol [Venkatachalam 2004]
Specific activity in Petromyzon marinus: 0.00018 µmol/min/mg (activity with 3-keto-5alpha-petromyzonol, crude larval liver extract) [Venkatachalam 2004]; 0.000231 µmol/min/mg (activity with 5alpha-petromyzonol, crude larval liver extract) [Venkatachalam 2004]; 0.002038 µmol/min/mg (partially purified enzyme) [Venkatachalam 2004]
Source tissue in Petromyzon marinus: larva (liver) [Venkatachalam 2004]; liver (larval) [Venkatachalam 2004]
Subunits in Petromyzon marinus: x * 47000, SDS-PAGE [Venkatachalam 2004]
Molecular weight in Petromyzon marinus: 47000 Da (x * 47000, SDS-PAGE) [Venkatachalam 2004]
pH optimum in Petromyzon marinus: 8 [Venkatachalam 2004]
Temperature optimum in Petromyzon marinus: 22 °C [Venkatachalam 2004]
Purification in Petromyzon marinus: partial [Venkatachalam 2004]
Names used in Petromyzon marinus: petromyzonol sulfotransferase [Venkatachalam 2004]; PZ-SULT [Venkatachalam 2004]

Protein in Drosophila melanogaster: studied in [Liu 2008]
Natural substrates and products in Drosophila melanogaster: 3'-phosphoadenylyl sulfate + dehydroepiandrosterone -> adenosine 3',5'-bisphosphate + dehydroepiandrosterone 3-sulfate [Liu 2008]; sulfotransferase-catalyzed sulfation plays an important role in various neuronal functions such as homeostasis of catecholamine neurotransmitters and hormones [Liu 2008]
Specific activity in Drosophila melanogaster: 0.0000577 µmol/min/mg (partially purified enzyme) [Liu 2008]
Localisation in Drosophila melanogaster: axon [Liu 2008]; cytosol [Liu 2008]
Source tissue in Drosophila melanogaster: brain (enzyme localization in neural fibers, posterior region, and dorsal part of the brain, overview) [Liu 2008]
Cloning in Drosophila melanogaster: expression analysis in brain enzyme extracts [Liu 2008]
Purification in Drosophila melanogaster: native enzyme partially from brain by native PAGE [Liu 2008]
Names used in Drosophila melanogaster: dehydroepiandrosterone ST-like protein [Liu 2008]; dehydroepiandrosterone sulfotransferase [Liu 2008]; DHEA ST [Liu 2008]; DHEA ST-like protein [Liu 2008]

Protein in Mesocricetus auratus: hamster [Bouthillier 1981, Bouthillier 1985]
Substrates and products in Mesocricetus auratus: 3'-phosphoadenylyl sulfate + an alcohol -> adenosine 3',5'-bisphosphate + an alkyl sulfate [Bouthillier 1981]; preferentially catalyzes the sulfurylation of the 3beta-OH group of DELTA5-steroids [Bouthillier 1981]
Metals and ions in Mesocricetus auratus: Mg2+ (activity is increased by) [Bouthillier 1981]
Activators (+) in Mesocricetus auratus: cysteine (essential for optimal activity) [Bouthillier 1981]
KM in Mesocricetus auratus: 0.062 mM for 3'-phosphoadenylylsulfate [Bouthillier 1981]
Localisation in Mesocricetus auratus: cytosol [Bouthillier 1981, Bouthillier 1985]
Source tissue in Mesocricetus auratus: epididymis [Bouthillier 1981, Bouthillier 1985]
Subunits in Mesocricetus auratus: dimer (2 * 53000, SDS-PAGE) [Bouthillier 1985]
Molecular weight in Mesocricetus auratus: 53000 Da (2 * 53000, SDS-PAGE) [Bouthillier 1985]; 106000 Da (gel filtration) [Bouthillier 1985]
pH optimum in Mesocricetus auratus: 10 [Bouthillier 1981]

Protein in Oryctolagus cuniculus: rabbit [Yoshinari 1998]
Natural substrates and products in Oryctolagus cuniculus: 3'-phosphoadenylylsulfate + dehydroepiandrosterone <=> adenosine 3',5'-bisphosphate + dehydroepiandrosterone 3-sulfate (activation and detoxification of hormones, neurotransmitters, drugs, and carcinogens) [Yoshinari 1998]
Substrates and products in Oryctolagus cuniculus: 3'-phosphoadenylylsulfate + dehydroepiandrosterone <=> adenosine 3',5'-bisphosphate + dehydroepiandrosterone 3-sulfate [Yoshinari 1998]; 3'-phosphoadenylylsulfate + testosterone <=> adenosine 3',5'-bisphosphate + testosterone 3-sulfate [Yoshinari 1998]; activation and detoxification of both endogenous and exogenous chemicals, isozyme AST-RB2 high activity to both hydroxysteroids and amines, no activity to lithocholate [Yoshinari 1998]
Localisation in Oryctolagus cuniculus: cytosol [Yoshinari 1998]
Cloning in Oryctolagus cuniculus: cloning of AST-RB2 (ST2A8) from cDNA library, expressed in Escherichia coli [Yoshinari 1998]
Names used in Oryctolagus cuniculus: AST-RB2 [Yoshinari 1998]

Protein in Escherichia coli: studied in [Chen 2005]
Substrates and products in Escherichia coli: 3'-phosphoadenylylsulfate + dehydroepiandrosterone -> adenosine 3',5'-bisphosphate + androst-5-en-17-one 3-sulfate [Chen 2005]
Specific activity in Escherichia coli: continuous fluorimetric assay for alcohol sulfotransferase whose sensitivity is comparable to that of the end-point radioactive assay. Assay procedure can be adapted for high-throughput assay using a microplate reader [Chen 2005]
Names used in Escherichia coli: alcohol sulfotransferase [Chen 2005]; AST [Chen 2005]

Protein in Mus musculus C57BL/6: Sult2b1 (O35400) [Wang 2017]
Natural substrates and products in Mus musculus C57BL/6: 3'-phosphoadenylyl sulfate + cholesterol -> adenosine 3',5'-bisphosphate + cholesterol 3-sulfate [Wang 2017]
Substrates and products in Mus musculus C57BL/6: hydroxysteroid sulfotransferase 2B1b (SULT2B1b) is highly selective for the sulfation of 3beta-hydroxysteroids such as cholesterol, oxysterols, DHEA, D5-adiol, 5alpha-androstane-3beta, 17beta-diol (anstane-diol), and pregnenolone [Wang 2017]

Substrates and products in Escherichia coli BL-21: 3'-phosphoadenylylsulfate + dehydroepiandrosterone -> adenosine 3',5'-bisphosphate + androst-5-en-17-one 3-sulfate [Chen 2005]

References:
[Bouthillier 1981] Bouthillier, M.; Chapdelaine, A.; Bleau, G.; Roberts, K.D. Steroid sulfotransferase in hamster epididymis (1981), Steroids, 38, 523-535.
[Bouthillier 1985] Bouthillier, M.; Bleau, G.; Chapdelaine, A.; Roberts, K.D. The purification of 3beta-hydroxysteroid sulfotransferase of the hamster epididymis (1985), J. Steroid Biochem., 22, 733-738.
[Driscoll 1993] Driscoll, W.J.; Martin, B.M.; Chen, H.C.; Strott, C.A. Isolation of two distinct 3-hydroxysteroid sulfotransferases from the guinea pig adrenal. Evidence for 3alpha-hydroxy versus 3beta-hydroxy stereospecificity (1993), J. Biol. Chem., 268, 23496-23503.
[Strott 1996] Strott, C.A. Steroid sulfotransferases (1996), Endocr. Rev., 17, 670-697.
[Yoshinari 1998] Yoshinari, K.; Nagata, K.; Shiraga, T.; Iwasaki, K.; Hata, T.; Ogino, M.; Ueda, R.; Fujita, K.; Shimada, M.; Yamazoe, Y. Molecular cloning, expression, and enzymatic characterization of rabbit hydroxysteroid sulfotransferase AST-RB2 (1998), J. Biochem., 123, 740-746.
[Venkatachalam 2004] Venkatachalam, K.V.; Llanos, D.E.; Karami, K.J.; Malinovskii, V.A. Isolation, partial purification, and characterization of a novel petromyzonol sulfotransferase from Petromyzon marinus (lamprey) larval liver (2004), J. Lipid Res., 45, 486-495.
[Chen 2005] Chen, W.T.; Liu, M.C.; Yang, Y.S. Fluorometric assay for alcohol sulfotransferase (2005), Anal. Biochem., 339, 54-60.
[Liu 2008] Liu, T.A.; Liu, M.C.; Yang, Y.S. Immunohistochemical analysis of a novel dehydroepiandrosterone sulfotransferase-like protein in Drosophila neural circuits (2008), Biochem. Biophys. Res. Commun., 367, 14-20.
[Rahman 2010] Rahman, F.B.; Yamauchi, K. Characterization of iodothyronine sulfotransferase activity in the cytosol of Rana catesbeiana tadpole tissues (2010), Gen. Comp. Endocrinol., 166, 396-403.
[Wang 2017] Wang, Z.; Yang, X.; Chen, L.; Zhi, X.; Lu, H.; Ning, Y.; Yeong, J.; Chen, S.; Yin, L.; Wang, X.; Li, X. Upregulation of hydroxysteroid sulfotransferase 2B1b promotes hepatic oval cell proliferation by modulating oxysterol-induced LXR activation in a mouse model of liver injury (2017), Arch. Toxicol., 91, 271-287 .
[Uno 2019] Uno, Y.; Murayama, N.; Yamazaki, H. Molecular and functional characterization of cytosolic sulfotransferases in cynomolgus macaque (2019), Biochem. Pharmacol., 166, 153-162 .
[Zimmer 2018] Zimmer, B.; Tenbusch, L.; Klymiuk, M.C.; Dezhkam, Y.; Schuler, G. Sulfation pathways Expression of SULT2A1, SULT2B1 and HSD3B1 in the porcine testis and epididymis (2018), J. Mol. Endocrinol., 61, M41-M55 .